iAM_Pb448: Alanine and Aspartate Metabolism
Organism: Plasmodium berghei
2 reactions and 2 genes.
The model file names no subsystems; reactions are grouped by the subsystem or pathway that their identifiers have in BiGG, VMH, KEGG or MetaCyc, so a group may be only a fragment of its pathway.

1. Asparagine synthase (glutamine-hydrolysing) (ASNS1), EC 6.3.5.4
   L-Aspartate + ATP + L-Glutamine + H2O -> AMP + L-Asparagine + L-Glutamate + H+ + Diphosphate  (cytosol)
   Genes: PBANKA_040760

2. Aspartate transaminase (ASPTA), EC 2.6.1.1
   2-Oxoglutarate + L-Aspartate <-> L-Glutamate + Oxaloacetate  (cytosol)
   Genes: PBANKA_030230